Organism: Homo sapiens
Source: CollecTRI2
Regulator class: DNA-binding transcription factor
Content: signed links from curated resources and from text mining of abstracts (ExTRI2); counts in brackets are statements of an increase or a decrease

Activated targets (13):
- AKR1C2 (aldo-keto reductase family 1 member C2): ExTRI2; PMID 28704716
- ATM (ATM serine/threonine kinase): ExTRI2; PMID 19851476
- ATR (ATR checkpoint kinase): ExTRI2; PMID 19851476
- BAX (BCL2 associated X, apoptosis regulator): ExTRI2; PMID 34532129
- BECN1 (beclin 1): ExTRI2; PMID 34532129
- CASP3 (caspase 3): ExTRI2; PMID 34532129
- CAT (catalase): ExTRI2; PMID 7614689
- CDH1 (cadherin 1): ExTRI2; PMID 34532129
- CYP1A1 (cytochrome P450 family 1 subfamily A member 1): ExTRI2; PMID 11378441
- DNAH8 (dynein axonemal heavy chain 8): ExTRI2; PMID 11141066
- IL10 (interleukin 10): ExTRI2 (2 up, 0 down); PMID 11313422, 11442761
- MAP1LC3B (microtubule associated protein 1 light chain 3 beta): ExTRI2; PMID 34532129
- PARP1 (poly(ADP-ribose) polymerase 1): ExTRI2 (2 up, 0 down); PMID 26880244, 24953096

Repressed targets (14):
- BCL2 (BCL2 apoptosis regulator): ExTRI2; PMID 34532129
- CDH2 (cadherin 2): ExTRI2; PMID 34532129
- CXCL3 (C-X-C motif chemokine ligand 3): ExTRI2 (1 up, 1 down); PMID 28528167
- CYP3A4 (cytochrome P450 family 3 subfamily A member 4): ExTRI2; PMID 11695553
- GADD45A (growth arrest and DNA damage inducible alpha): ExTRI2; PMID 12767947
- HPRT1 (hypoxanthine phosphoribosyltransferase 1): ExTRI2; PMID 10882849, 9661901
- KIN (Kin17 DNA and RNA binding protein): ExTRI2 (1 up, 1 down); PMID 12525703
- NUP62 (nucleoporin 62): ExTRI2; PMID 34532129
- PCNA (proliferating cell nuclear antigen): ExTRI2; PMID 28515154, 8814338
- POLA1 (DNA polymerase alpha 1, catalytic subunit): ExTRI2; PMID 7665601
- PTGS2 (prostaglandin-endoperoxide synthase 2): ExTRI2 (0 up, 2 down); PMID 11764287
- TNF (tumor necrosis factor): ExTRI2 (1 up, 1 down); PMID 11442761, 22303003
- TP53 (tumor protein p53): ExTRI2 (1 up, 2 down); PMID 11045730, 10838141, 10357771, 12871714, 26723900
- VIM (vimentin): ExTRI2; PMID 34532129

Targets with no sign in the literature, given a positive sign by the database's default rules (9):
- ATXN1 (ataxin 1): ExTRI2; PMID 21926083
- MTOR (mechanistic target of rapamycin kinase): ExTRI2; PMID 34532129
- ERCC2 (ERCC excision repair 2, TFIIH core complex helicase subunit): ExTRI2; PMID 21176161
- DHFR (dihydrofolate reductase): ExTRI2; PMID 9753735
- XPC (XPC complex subunit, DNA damage recognition and repair factor): ExTRI2; PMID 16030353
- ERCC1 (ERCC excision repair 1, endonuclease non-catalytic subunit): ExTRI2; PMID 18343204, 17720715, 19473860, 17948053
- ERCC4 (ERCC excision repair 4, endonuclease catalytic subunit): ExTRI2; PMID 17948053
- AKT1 (AKT serine/threonine kinase 1): ExTRI2; PMID 34532129
- HBB (hemoglobin subunit beta): ExTRI2; PMID 10882849

Regulator: XPA (XPA, DNA damage recognition and repair factor)
